Reaction: 6-hydroxyhexanoate + NADP(+) = H(+) + NADPH + 6-oxohexanoate
Mass and charge balanced.
Compounds:
- 6-hydroxyhexanoate (MNXM1994; chebi:32383), C6H11O3, charge -1, SMILES O=C([O-])CCCCCO
- NADP(+) (MNXM5; chebi:58349), C21H25N7O17P3, charge -3, SMILES NC(=O)C1=CC=C[N+]([C@@H]2O[C@H](COP(=O)([O-])OP(=O)([O-])OC[C@H]3O[C@@H](N4C=NC5=C4N=CN=C5N)[C@H](OP(=O)([O-])[O-])[C@@H]3O)[C@@H](O)[C@H]2O)=C1
- H(+) (MNXM1; mnx:PROTON), H, charge 1, SMILES [H+]
- NADPH (MNXM738702; chebi:57783), C21H26N7O17P3, charge -4, SMILES NC(=O)C1=CN([C@@H]2O[C@H](COP(=O)([O-])OP(=O)([O-])OC[C@H]3O[C@@H](N4C=NC5=C4N=CN=C5N)[C@H](OP(=O)([O-])[O-])[C@@H]3O)[C@@H](O)[C@H]2O)C=CC1
- 6-oxohexanoate (MNXM831; chebi:18322), C6H9O3, charge -1, SMILES O=CCCCCC(=O)[O-]

The same reaction in each source database:
- KEGG: 6-Hydroxyhexanoic acid + NADP+ <=> Adipate semialdehyde + NADPH + H+
- Rhea: 6-hydroxyhexanoate + NADP(+) = 6-oxohexanoate + NADPH + H(+)
- ModelSEED: NADP + 6-Hydroxyhexanoate = NADPH + H+ + 6-Oxohexanoate

Names: 6-hydroxyhexanoate:NADP+ oxidoreductase; 6-Hydroxyhexanoate:NADP+ oxidoreductase; R05231; alcohol dehydrogenase (NADP(+))
EC numbers: 1.1.1.2 (alcohol dehydrogenase (NADP(+)))
Source identifiers: KEGG R05231, Rhea 31267, ModelSEED rxn03546
MetaNetX MNXR109407
